Organism: Homo sapiens

Regulation collected from pathway and interaction resources:
- E2F4 (Transcription factor E2F4) regulates transcription of [this gene product] [HTRIdb; PMID 17531812]
- Binding partners, no direction known: GRAMD2B [HINT, HuRI, IntAct; PMID 25910212, 32296183]

Intercellular roles and location: cell surface, extracellular, intracellular, plasma membrane transmembrane, receptor, transmembrane, transmembrane predicted

Target: CD207
Identifier: Q9UJ71
Protein name: C-type lectin domain family 4 member K